Disease: Neuroferritinopathy
KEGG disease H01779
Category: Neurodegenerative disease

Neuroferritinopathy (NF) is a rare autosomal dominant disease caused by mutations in the ferritin light chain (FTL) gene leading to abnormal excessive iron accumulation in the brain, predominantly in the basal ganglia. Clinically, the disease presents as a chorea and dystonia. Clinical presentation may also include extrapyramidal and pyramidal tract signs as well as cerebellar ataxia, dysautonomia, cognitive decline, and psychiatric symptoms.

Genes:
  FTL (ferritin light chain)

Pathways:
  Ferroptosis (hsa04216)
  Mineral absorption (hsa04978)

Parent group:
  Neurodegeneration with brain iron accumulation

Classification:
  Human diseases in ICD-11 classification > 08 Diseases of the nervous system > Movement disorders > 8A01  Choreiform disorders

Comment:
  Neuroferritinopathy belongs to the group of disorders collectively known as neurodegeneration with brain iron accumulation (NBIA).
  See also H00833 Neurodegeneration with brain iron accumulation (NBIA).

Cross-references:
  ICD-11: 8A01.1Y
  MeSH: C548080
  OMIM: 606159

References:
  Kumar N et al. Neuroferritinopathy: Pathophysiology, Presentation, Differential Diagnoses and Management. Tremor Other Hyperkinet Mov (N Y) 6:355 (2016) doi:10.7916/D8KK9BHF
  Nishida K et al. A novel ferritin light chain mutation in neuroferritinopathy with an atypical presentation. J Neurol Sci 342:173-7 (2014) PMID:24825732 [FTL]
